Reaction class: N1a-N2a:*-*:C2c-C2c; S4a-S4a:*-O1d:C2c+O3c-C2c+O1d
KEGG reaction class RC03121 (atom-type changes at the reaction centre, the different atoms and the matched atoms)

Substrate-product pairs:
* Thiobenzamide S-oxide / Thiobenzamide S,S-dioxide

Reactions:
* Thiobenzamide S-oxide + NADPH + H+ + Oxygen <=> Thiobenzamide S,S-dioxide + NADP+ + H2O (R07837)
